Organism: Homo sapiens
Location: Secreted
General function: Involved in serine-type endopeptidase inhibitor activity
Specific function: Inhibits factor Xa activity in the presence of protein Z, calcium and phospholipid
Domains: Serpin (PF00079)

Associated metabolites:
Calcium

Gene Ontology:
Function: enzyme regulator activity; enzyme inhibitor activity; peptidase inhibitor activity; endopeptidase inhibitor activity; serine-type endopeptidase inhibitor activity

References:
PMID 19159218, PMID 15489334, PMID 12975309, PMID 16335952, PMID 19824718, PMID 10460162, PMID 9689066, PMID 11049983

Protein: Protein Z-dependent protease inhibitor (gene SERPINA10, UniProt Q9UK55, HMDBP08103, locus 14q32.13); also called PZ-dependent protease inhibitor, PZI, Serpin A10